Type: protein
Organism: Homo sapiens

Curated causal relations that act on it:
1. FGR (Tyrosine-protein kinase Fgr) acts, with unknown effect, on [this protein] by phosphorylation at Tyr544 (FDPGQDTyQHPPKDS), Tyr665 (VVIGDENyGEGSSRE), Tyr71 (TLSEKIVyGHLDDPA).
  Evidence (PMID 17997986; in vitro): Here, we provide evidence that the flavoprotein of succinate dehydrogenase and aconitase are "in vitro" substrates of Fgr tyrosine kinase. Fgr phosphorylates flavoprotein of succinate dehydrogenase at Y535 and Y596 and aconitase at Y71, Y544 and Y665. Further experiments will be necessary to verify if Fgr is the tyrosine kinase responsible for the tyrosine phosphorylation of these proteins in vivo and to elucidate the role of these phosphorylations.

Regulated entity: ACO2
Identifier: Q99798
Protein name: Aconitate hydratase, mitochondrial